Xylose
Rattus norvegicus, Comparative Toxicogenomics Database, MeSH D014994

Interactions in context:
- LCT protein results in increased hydrolysis of Xylose (PMID 14701853)

Effects on cell and tissue processes:
- [acetosulfame affects carbohydrate metabolic process] which results in decreased abundance of Xylose, in Feces (PMID 35588986)
